Protein pupylation in Sanguibacter keddieii (strain ATCC 51767 / DSM 10542 / NCFB 3025 / ST-74)

Class: Protein modification

Member: Pup--protein ligase, gene pafA (Sked_20850), UniProt D1BHT7, EC 6.3.1.19
  ATP + [prokaryotic ubiquitin-like protein]-L-glutamate + [protein]-L-lysine = ADP + phosphate + N(6)-([prokaryotic ubiquitin-like protein]-gamma-L-glutamyl)-[protein]-L-lysine.
  Function: Catalyzes the covalent attachment of the prokaryotic ubiquitin-like protein modifier Pup to the proteasomal substrate proteins, thereby targeting them for proteasomal degradation. This tagging system is termed pupylation. The ligation reaction involves the side-chain carboxylate of the C-terminal glutamate of Pup and the side-chain amino group of a substrate lysine.
  Evidence for the pathway: by sequence model
